Candidate Homo sapiens genes, from OCR of the figure and alias matching: TFPT

Caption: The enzyme ceramide synthase can synthesize ceramide from sphingosine in addition to catalyzing the conversion of sphinganine to dihydroceramide within the de novo ceramide synthesis pathway. Ceramide can be converted to gluosylceramide by glucosylceramide synthase or by sphingosine kinase-1 to sphingosine-1-phosphate.Abbreviations: FB1- fumonisin B1, C8CPPC - C8-cyclopropenylceramide
Paper: Potentiation of cannabinoid-induced cytotoxicity in Mantle Cell Lymphoma through modulation of ceramide metabolism. Kristin Gustafsson, et al. Mol Cancer Res. ;7(7):1086-1098. PMC3077284, Fig 1
Pathway figure: Potentiation of cannabinoid-induced cytotoxicity in Mantle Cell Lymphoma through modulation of ceramide metabolism
